Relations of Homo sapiens GPR153 in Comparative Toxicogenomics Database, through Pathway Commons
This database curates links between chemicals and genes. Its gene-to-gene pairs are inferred by rule, often only because both genes are linked to the same chemical, so the cited papers may not show a direct effect.

GPR153 has its expression controlled by NOG [PMID 27188386].
GPR153 is affected by 2,3,7,8-tetrachlorodibenzodioxine [PMID 21296121, 33387578]; N(alpha)-methyl-L-tryptophan [PMID 31054353]; N,N-diethyl-m-toluamide [PMID 27091632]; O-methyleugenol [PMID 32234424]; S-(1,2-dichlorovinyl)-L-cysteine [PMID 35811015]; aflatoxin B1 [PMID 22100608]; all-trans-retinoic acid [PMID 33167477]; benzo[a]pyrene [PMID 21839799, 27901495, 32234424]; calcitriol [PMID 21592394]; cisplatin [PMID 27392435]; dorsomorphin [PMID 27188386]; ethylparaben [PMID 37690743]; lipopolysaccharide [PMID 35811015]; mercury dibromide [PMID 26272509, 27188386]; niclosamide [PMID 36318118]; phenylmercury acetate [PMID 26272509, 27188386]; sodium arsenite [PMID 29301061, 37682722]; sulforaphane [PMID 31838189]; testosterone [PMID 21592394]; trichostatin A [PMID 24935251, 26272509, 27188386]; valproic acid [PMID 21427059, 23179753, 25979313, 26272509, 27188386, 29154799].